N(delta)-hydroxy-N(omega)-methyl-L-arginine + NADH + O2 = N(delta),N(omega')-dihydroxy-N(omega)-methyl-L-arginine + NAD(+) + H2O
Rhea reaction RHEA:69060

Left side:
- N(delta)-hydroxy-N(omega)-methyl-L-arginine [Nδ-hydroxy-Nω-methyl-L-argininium]: CHEBI:143207; formula C7H17N4O3, charge 1; SMILES CNC(=[NH2+])N(O)CCC[C@H]([NH3+])C(=O)[O-]
- NADH [NADH(2−)]: CHEBI:57945; formula C21H27N7O14P2, charge -2; SMILES NC(=O)C1=CN([C@@H]2O[C@H](COP(=O)([O-])OP(=O)([O-])OC[C@H]3O[C@@H](n4cnc5c(N)ncnc54)[C@H](O)[C@@H]3O)[C@@H](O)[C@H]2O)C=CC1
- O2 [dioxygen]: CHEBI:15379; formula O2, charge 0; SMILES O=O
Right side:
- N(delta),N(omega')-dihydroxy-N(omega)-methyl-L-arginine [Nδ,Nω'-dihydroxy-Nω-methyl-L-arginine zwitterion]: CHEBI:143208; formula C7H16N4O4, charge 0; SMILES CNC(=NO)N(O)CCC[C@H]([NH3+])C(=O)[O-]
- NAD(+) [NAD(1−)]: CHEBI:57540; formula C21H26N7O14P2, charge -1; SMILES NC(=O)c1ccc[n+]([C@@H]2O[C@H](COP(=O)([O-])OP(=O)([O-])OC[C@H]3O[C@@H](n4cnc5c(N)ncnc54)[C@H](O)[C@@H]3O)[C@@H](O)[C@H]2O)c1
- H2O [water]: CHEBI:15377; formula H2O, charge 0; SMILES O
Reaction SMILES (left to right): CNC(=[NH2+])N(O)CCC[C@H]([NH3+])C(=O)[O-].NC(=O)C1=CN([C@@H]2O[C@H](COP(=O)([O-])OP(=O)([O-])OC[C@H]3O[C@@H](N4C=NC5=C4N=CN=C5N)[C@H](O)[C@@H]3O)[C@@H](O)[C@H]2O)C=CC1.O=O>>CNC(=NO)N(O)CCC[C@H]([NH3+])C(=O)[O-].NC(=O)C1=CC=C[N+]([C@@H]2O[C@H](COP(=O)([O-])OP(=O)([O-])OC[C@H]3O[C@@H](N4C=NC5=C4N=CN=C5N)[C@H](O)[C@@H]3O)[C@@H](O)[C@H]2O)=C1.[H]O[H]
Status: approved, chemically balanced.
Cross-references: MetaCyc RXN-22535; KEGG R12923
Comment: RHEA:69060 part of RHEA:69052

Enzymes curated in Swiss-Prot (1 proteins, 1 organisms):
- Streptomyces achromogenes subsp. streptozoticus: sznF, Nitrosourea synthase (A0A411MR89; physiological direction left-to-right; experimental; PMID:30728519, PMID:32511919)

Literature: PMID:33468680, PMID:30728519, PMID:30763082, PMID:32511919, PMID:34004115
